Automatic matches of the figure's words to Homo sapiens gene names (unchecked): RAD51, ALOX5AP, ENG

Caption: Canonical NHEJ is operational throughout the cell cycle. It can protect DNA ends prior to ligation, but deletions and insertions can occur, especially if the ends are frayed. HR is a relatively precise pathway to repair DSBs, the defining step of which is strand invasion catalyzed by RAD51. RAD51 forms a nucleoprotein filament on single-stranded DNA formed by end resection. The 3′ invading end primes repair DNA synthesis from the homologous template, primarily the sister chromatid. End resection is also an intermediate step in alternative-NHEJ (alt-NHEJ) involving microhomology, i.e., a few bp of sequence identity between the DNA ends. For this reason, it is also termed microhomology-mediated endjoining (MMEJ). If single-stranded DNA forms containing longer stretches of complementarity, they can also anneal, in which case the pathway is termed single-strand annealing (SSA, not shown).
Paper: When genome maintenance goes (badly) awry. Elizabeth M. Kass, et al. Mol Cell. ;62(5):777-787. PMC4966655, F2
Pathway figure: When genome maintenance goes (badly) awry
